EML2 (Homo sapiens): relations recorded in Comparative Toxicogenomics Database
Gene-to-gene relations here were derived automatically, often by joining two papers through a shared chemical. They need not mean that one gene acts on the other.

EML2 has its expression controlled by TGFB1 [PMID 30165855].
EML2 is affected by 17beta-estradiol [PMID 30165855]; 2,2',4,4'-Tetrabromodiphenyl ether [PMID 31675489]; 2,4-dibromophenyl 2,4,6-tribromophenyl ether [PMID 31675489]; 3,3',5,5'-tetrabromobisphenol A [PMID 31675489]; 3,3',5-triiodo-L-thyronine [PMID 23397585]; Arsenic [PMID 24675094, 31135185]; Arsenic Trioxide [PMID 25419056]; Bisphenol B [PMID 34186270]; FR900359 [PMID 37730182]; Manganese [PMID 17175027]; N(alpha)-methyl-L-tryptophan [PMID 31054353]; N-methyl-4-phenylpyridinium [PMID 24810058, 28801915]; Selenium [PMID 19244175]; Vitamin E [PMID 19244175]; aflatoxin B1 [PMID 22100608]; aristolochic acid A [PMID 33212167]; arsenite(3-) [PMID 23974009]; atrazine [PMID 22378314, 31315571]; benzo[a]pyrene [PMID 32717239]; bisphenol A [PMID 31675489]; bisphenol F [PMID 34186270]; cisplatin [PMID 27392435]; cyclosporin A [PMID 20106945]; decabromodiphenyl ether [PMID 31675489]; dioxygen [PMID 17175027].
EML2 is affected by doxorubicin [PMID 29803840]; ivermectin [PMID 32959892]; lead(0) [PMID 19921347, 28903495]; manganese(II) chloride [PMID 17175027]; methylarsonous acid [PMID 24625837]; niclosamide [PMID 31398420, 36318118]; quercetin [PMID 21632981]; ribonucleotide; rotenone [PMID 32178731]; silicon dioxide [PMID 25895662]; sunitinib [PMID 31533062]; thapsigargin [PMID 22378314]; tunicamycin [PMID 22378314].